MGA2 (SGD:S000001472)
Organism: Saccharomyces cerevisiae S288C
Type: Gene Ontology causal activity model

Annotated activities:
- MGA2 has lipid sensor activity [direct assay: PMID 27320200]
- MGA2 acts in positive regulation of transcription by RNA polymerase II (part of cellular response to cobalt ion) [mutant phenotype: PMID 11509659]
- MGA2 acts in positive regulation of transcription by RNA polymerase II (input OLE1) [mutant phenotype: PMID 29627385]
- MGA2 acts in positive regulation of transcription by RNA polymerase II [mutant phenotype: PMID 11557770]
- MGA2 acts in positive regulation of unsaturated fatty acid biosynthetic process (part of fatty acid homeostasis) [mutant phenotype: PMID 34407429]
- MGA2 acts in mRNA stabilization [mutant phenotype: PMID 15220333]
- MGA2 acts in positive regulation of transcription by RNA polymerase II (part of cellular response to hypoxia) [mutant phenotype: PMID 11509659]
- MGA2 acts in positive regulation of transcription by RNA polymerase II (part of positive regulation of unsaturated fatty acid biosynthetic process) [genetic interaction: PMID 9927444]
- MGA2 acts in silent mating-type cassette heterochromatin formation [genetic interaction: PMID 11063674]
- MGA2 acts in positive regulation of transcription by RNA polymerase II (part of cellular response to iron ion starvation) [mutant phenotype: PMID 29627385]
Other statements:
- MGA2 (active in nucleoplasm (existence starts and ends during cellular response to lipid)) [direct assay: PMID 42599879]
- MGA2 (located in endoplasmic reticulum membrane) [direct assay: PMID 11007476]
- MGA2 (located in endoplasmic reticulum) [high throughput direct assay: PMID 26928762]